cadmium sulfate
Rattus norvegicus, Comparative Toxicogenomics Database, MeSH C037123

Cadmium sulfate results in increased phosphorylation of protein:
- Mapk1, Mapk3, Mapk8, Mapk9 (PMID 22767315)

Cadmium sulfate results in increased expression of mRNA:
- Ache (PMID 28527659)
- Ptgs2 (PMID 22767315)

Cadmium sulfate results in increased expression of protein:
- Ache (PMID 28527659)
- Ptgs2 (PMID 22767315)

Interactions in context:
- Curcumin inhibits the reaction [cadmium sulfate results in increased expression of ACHE mRNA] (PMID 28527659)
- Curcumin inhibits the reaction [cadmium sulfate results in increased expression of ACHE protein] (PMID 28527659)
- Androgens inhibits the reaction [cadmium sulfate inhibits the reaction [Androgens binds to AR protein]] (PMID 6323860)
- cadmium sulfate inhibits the reaction [Androgens binds to AR protein] (PMID 6323860)
- Dithiothreitol inhibits the reaction [cadmium sulfate inhibits the reaction [Androgens binds to AR protein]] (PMID 6323860)
- Acetylcysteine inhibits the reaction [cadmium sulfate results in increased phosphorylation of MAPK1 protein] (PMID 22767315)
- cadmium sulfate inhibits the reaction [[Norepinephrine co-treated with Propranolol] results in increased phosphorylation of MAPK1 protein] (PMID 11880281)
- Glutathione inhibits the reaction [cadmium sulfate results in increased phosphorylation of MAPK1 protein] (PMID 22767315)
- Acetylcysteine inhibits the reaction [cadmium sulfate results in increased phosphorylation of MAPK3 protein] (PMID 22767315)
- cadmium sulfate inhibits the reaction [[Norepinephrine co-treated with Propranolol] results in increased phosphorylation of MAPK3 protein] (PMID 11880281)
- Glutathione inhibits the reaction [cadmium sulfate results in increased phosphorylation of MAPK3 protein] (PMID 22767315)
- Acetylcysteine inhibits the reaction [cadmium sulfate results in increased phosphorylation of MAPK8 protein] (PMID 22767315)
- Glutathione inhibits the reaction [cadmium sulfate results in increased phosphorylation of MAPK8 protein] (PMID 22767315)
- Acetylcysteine inhibits the reaction [cadmium sulfate results in increased phosphorylation of MAPK9 protein] (PMID 22767315)
- Glutathione inhibits the reaction [cadmium sulfate results in increased phosphorylation of MAPK9 protein] (PMID 22767315)
- 2-(2-amino-3-methoxyphenyl)-4H-1-benzopyran-4-one inhibits the reaction [cadmium sulfate results in increased expression of PTGS2 mRNA] (PMID 22767315)
- 2-(2-amino-3-methoxyphenyl)-4H-1-benzopyran-4-one inhibits the reaction [cadmium sulfate results in increased expression of PTGS2 protein] (PMID 22767315)
- Acetylcysteine inhibits the reaction [cadmium sulfate results in increased expression of PTGS2 mRNA] (PMID 22767315)
- Acetylcysteine inhibits the reaction [cadmium sulfate results in increased expression of PTGS2 protein] (PMID 22767315)
- benzyloxycarbonylleucyl-leucyl-leucine aldehyde inhibits the reaction [Cycloheximide inhibits the reaction [cadmium sulfate results in increased expression of PTGS2 protein]] (PMID 22767315)
- Cycloheximide inhibits the reaction [cadmium sulfate results in increased expression of PTGS2 protein] (PMID 22767315)
- Glutathione inhibits the reaction [cadmium sulfate results in increased expression of PTGS2 mRNA] (PMID 22767315)
- Glutathione inhibits the reaction [cadmium sulfate results in increased expression of PTGS2 protein] (PMID 22767315)
- pyrazolanthrone inhibits the reaction [cadmium sulfate results in increased expression of PTGS2 mRNA] (PMID 22767315)
- pyrazolanthrone inhibits the reaction [cadmium sulfate results in increased expression of PTGS2 protein] (PMID 22767315)
- SB 203580 inhibits the reaction [cadmium sulfate results in increased expression of PTGS2 mRNA] (PMID 22767315)
- SB 203580 inhibits the reaction [cadmium sulfate results in increased expression of PTGS2 protein] (PMID 22767315)

Effects on cell and tissue processes:
- cadmium sulfate inhibits the reaction [Acetylcholine results in increased smooth muscle contraction], in Urinary Bladder, Muscle, Smooth (PMID 35498220)
- cadmium sulfate inhibits the reaction [Adenosine inhibits the reaction [Acetylcholine results in increased smooth muscle contraction]], in Urinary Bladder, Muscle, Smooth (PMID 35498220)
- cadmium sulfate inhibits the reaction [Adenosine Triphosphate results in increased smooth muscle contraction], in Urinary Bladder, Muscle, Smooth (PMID 35498220)
- Nifedipine inhibits the reaction [cadmium sulfate inhibits the reaction [Acetylcholine results in increased smooth muscle contraction]], in Urinary Bladder, Muscle, Smooth (PMID 35498220)
- Trifluoperazine inhibits the reaction [cadmium sulfate inhibits the reaction [Acetylcholine results in increased smooth muscle contraction]], in Urinary Bladder, Muscle, Smooth (PMID 35498220)
